TREX transcription-export complex, DX39A variant
Organism: Homo sapiens
Complex Portal accession: CPX-7261
Also called: THO-DDX39A complex; AREX complex

Selectively binds maturing mRNA at the messenger ribonucleoprotein complex 5'-end, splice junctions, and 3'-end and licenses mRNA for nuclear export by loading the global mRNA-export factor NXF1-NXT (CPX-725/CPX-2435) . Also acts to chaperone the nascent mRNA by inhibiting the formation of harmful DNA-RNA hybrids, (R-loops), thus protecting genome integrity. The THO subcomplex is recruited to the mRNP and delivers DDX39A, which clamps the mRNA. THO-DDX39A binds export adapters such as ALYREF and together they promote loading of NXF1-NXT onto mRNA.. It is predicted that the multiple variants of this complex may exist with different compositional rearrangements of its adapter subunits.

Properties: A seven-subunit core complex (THOC1-2, 5-7, DDX39A) multimerizes into a 28-subunit tetrameric assembly, suggesting that selective recognition of mature mRNA is facilitated by the simultaneous sensing of multiple, spatially distant mRNA regions and maturation markers. The tetramer consists of two asymmetric dimers, each comprising two seven-subunit core monomers. Two DDX39B RNA helicases are juxtaposed at each end of the tetramer, which allows one bivalent accessory protein such as ALYREF to bridge adjacent helicases and regulate the TREX-mRNA interaction.

Gene Ontology: mRNA export from nucleus (GO:0006406); mRNA binding (GO:0003729); transcription export complex (GO:0000346)

Components:
1. DDX39A (ATP-dependent RNA helicase DDX39A, UniProt O00148)
2. ZC3H11A (Zinc finger CCCH domain-containing protein 11A, UniProt O75152)
3. SARNP (SAP domain-containing ribonucleoprotein, UniProt P82979)
4. ERH (Enhancer of rudimentary homolog, UniProt P84090)
5. THOC5 (THO complex subunit 5, UniProt Q13769)
6. NCBP3 (Nuclear cap-binding protein subunit 3, UniProt Q53F19)
7. THOC7 (THO complex subunit 7, UniProt Q6I9Y2)
8. ALYREF (THO complex subunit 4, UniProt Q86V81)
9. THOC6 (THO complex subunit 6, UniProt Q86W42)
10. THOC2 (THO complex subunit 2, UniProt Q8NI27)
11. THOC1 (THO complex subunit 1, UniProt Q96FV9)
12. THOC3 (THO complex subunit 3, UniProt Q96J01)
13. FYTTD1 (UAP56-interacting factor, UniProt Q96QD9)
14. POLDIP3 (Polymerase delta-interacting protein 3, UniProt Q9BY77)
15. LUZP4 (Leucine zipper protein 4, UniProt Q9P127)
16. CHTOP (Chromatin target of PRMT1 protein, UniProt Q9Y3Y2)

EC: 3.6.4.13
Rhea reactions: RHEA:13065
Reactome: R-HSA-8849116
hu.MAP: huMAP3_02837.1, huMAP3_06572.1
Evidence: biological system reconstruction evidence based on inference from background scientific knowledge used in manual assertion (ECO:0005547)
References: PMID 33191911